L-tryptophan biosynthesis in Saccharolobus islandicus (strain M.16.4 / Kamchatka #3) (Sulfolobus islandicus)

Class: Amino-acid biosynthesis

Sub-pathway: L-tryptophan from chorismate
Step 2 of 5: Anthranilate phosphoribosyltransferase, gene trpD (M164_1313), UniProt C4KH54, EC 2.4.2.18
  N-(5-phospho-beta-D-ribosyl)anthranilate + diphosphate = 5-phospho-alpha-D-ribose 1-diphosphate + anthranilate [RHEA:11768]
  Cofactors: Mg(2+)
  Function: Catalyzes the transfer of the phosphoribosyl group of 5-phosphorylribose-1-pyrophosphate (PRPP) to anthranilate to yield N-(5'-phosphoribosyl)-anthranilate (PRA).
  Evidence for the pathway: by sequence model
